Relations of Homo sapiens HCRTR2 in Comparative Toxicogenomics Database, through Pathway Commons
Gene-to-gene relations here were derived automatically, often by joining two papers through a shared chemical. They need not mean that one gene acts on the other.

HCRTR2 is affected by 3-methylcholanthrene [PMID 20348232]; 4-(N-nitrosomethylamino)-1-(3-pyridyl)butan-1-one [PMID 19038236]; Aflatoxin B2 alpha [PMID 30157460]; aflatoxin B1 [PMID 27153756, 30157460]; benzo[a]pyrene [PMID 27901495]; perfluorohexanesulfonic acid [PMID 25812627]; perfluorooctane-1-sulfonic acid [PMID 25812627]; perfluorooctanoic acid [PMID 25812627]; tamoxifen [PMID 15590111]; valproic acid [PMID 24383497].
HCRTR2 is in a complex with AHR.